Reactions of EC class 1.4.9 outside named pathways (BKMS-react)

1. RCH2NH2 + acceptor + H2O = RCHO + NH3 + reduced acceptor
   enzyme: methylamine dehydrogenase (amicyanin) (EC 1.4.9.1)
   note: general reaction; natural substrates, generic
   ids: KEGG R01854; BRENDA BS261179
2. aralkylamine + H2O + oxidized azurin = aromatic aldehyde + ammonium + reduced azurin + H+
   enzyme: aralkylamine dehydrogenase (azurin) (EC 1.4.9.2)
   note: natural substrates, generic
   ids: MetaCyc ARALKYLAMINE-DEHYDROGENASE-RXN
3. beta-phenylethylamine + H2O + 2,6-dichlorophenol indophenol = phenylacetaldehyde + NH3 + reduced 2,6-dichlorophenol indophenol
   enzyme: aralkylamine dehydrogenase (azurin) (EC 1.4.9.2)
   note: natural substrates, generic
   ids: BRENDA BS370877
4. ArCH2NH2 + H2O + 2 azurin = ArCHO + NH3 + 2 reduced azurin
   enzyme: aralkylamine dehydrogenase (azurin) (EC 1.4.9.2)
   note: natural substrates, generic
   ids: BRENDA BR37180
5. 2-phenylethylamine + 2 H2O + 2 acceptor = 2-phenylacetic acid + NH3 + 2 reduced acceptor
   enzyme: methylamine dehydrogenase (amicyanin) (EC 1.4.9.1)
   note: natural substrates, generic
   ids: BRENDA BS398650